Ca/Calm1 (Ca_2+/calmodulin1)
Signalling relations curated in SPIKE. Organism: Homo sapiens.

- Complex with members: